Nongenotropic Androgen signaling (part 1 of 3)
Source: NCI Pathway Interaction Database, through Pathway Commons. Organism: Homo sapiens.
These relations were computed from reaction records, so a cited paper may support only one of the underlying steps.

Binary relations derived from the pathway's reactions:
Ca ++ affects HRAS [PMID 1379346, 1549362, 2116237, 2121370, 2833817, 7637786 and 60 more]; MAPK1, MAPK3 [PMID 1330321, 7898932, 7992057, 8223433, 8226933, 8248196 and 72 more].
GTP affects MAPK1, MAPK3 [PMID 1330321, 7898932, 7992057, 8223433, 8226933, 8248196 and 68 more]; RAF1 [PMID 1386920, 1639773, 1708096, 1990291, 1996324, 7758431 and 48 more].
17beta-hydroxy-5alpha-androstan-3-one affects AKT1 [PMID 16410299, 17303658]; AR [PMID 9073609, 9846162, 10188193, 10402478, 10910998, 11118046 and 90 more]; GNAI1, GNAI2, GNAI3, GNAO1, GNAZ, GNB1, GNG2 [PMID 1883394, 8125934, 16728719]; GNRH1 [PMID 12403848]; HRAS [PMID 1379346, 7637786, 7684828, 7828890, 9228027, 9582122 and 23 more]; MAPK1 [PMID 9073609, 9846162, 10188193, 10910998, 11118046, 11751618 and 49 more]; PELP1 [PMID 15466214]; PIK3CA, PIK3R1 [PMID 7508938, 8223433, 9600074, 9632797, 10362354, 10585289 and 6 more]; PLCB1, PLCB2, PLCB3, PLCG1, PLCG2 [PMID 9435453]; PTK2 [PMID 12554777, 15171712, 16892055]; SHBG; SRC [PMID 7513258, 10397732, 10675331, 11136732, 11257116, 11532961 and 14 more].
testosterone affects AKT1 [PMID 16410299, 17303658, 20048160, 21632903, 26437446, 26492952]; AR [PMID 9073609, 9710597, 12376534, 12960001, 14628596, 15041469 and 32 more]; GNAI1, GNAI2, GNAI3, GNAZ, GNB1, GNG2 [PMID 1883394, 8125934, 16728719]; GNAO1 [PMID 1883394, 8125934, 16728719, 33359661]; GNRH1 [PMID 12403848]; HRAS [PMID 1379346, 7637786, 7684828, 7828890, 9228027, 9582122 and 23 more]; MAPK1 [PMID 9073609, 9710597, 15084347, 15956332, 16410299, 17272394 and 11 more]; PELP1; PIK3CA [PMID 7508938, 8223433, 9600074, 9632797, 10362354, 10585289 and 6 more]; PIK3R1 [PMID 7508938, 8223433, 9600074, 9632797, 10362354, 10585289 and 7 more]; PLCB1, PLCB3, PLCG1, PLCG2 [PMID 9435453]; PLCB2 [PMID 9435453, 33359661]; PTK2 [PMID 12554777, 16038899, 16892055]; SHBG [PMID 21632903, 33359661]; SRC [PMID 7513258, 10397732, 10675331, 11136732, 11257116, 11532961 and 13 more].
sphingosine 1-phosphate affects MAPK1, MAPK3 [PMID 1330321, 7898932, 7992057, 8223433, 8226933, 8248196 and 71 more].
AR changes the state of GNAI1, GNAI2, GNAI3, GNAO1, GNAZ, GNB1, GNG2 [PMID 1883394, 8125934, 16728719]; HRAS [PMID 1379346, 7637786, 7684828, 7828890, 9228027, 9582122 and 23 more].
Each of BLK, FGR changes the state of ARFGAP1 [PMID 1708307, 8125934, 8316840, 8903320, 9115251, 9388229 and 14 more]; CALM1, CALM2, CALM3 [PMID 1708307, 8125934, 8316840, 8903320, 9115251, 9398617 and 16 more]; CHN2 [PMID 1708307, 8125934, 8316840, 8903320, 9115251, 9398617 and 14 more]; HRAS [PMID 1379346, 1708307, 7637786, 7684828, 7828890, 8125934 and 44 more]; KRAS [PMID 1708307, 8125934, 8316840, 8903320, 9115251, 9398617 and 16 more]; NFATC2 [PMID 1708307, 8125934, 8316840, 8903320, 9115251, 9398617 and 14 more]; NRAS [PMID 1379346, 1708307, 8125934, 8316840, 8903320, 9115251 and 24 more]; PRKCA [PMID 1708307, 8125934, 8316840, 8319594, 8486706, 8903320 and 22 more]; PRKCB, PRKCG [PMID 1708307, 8125934, 8316840, 8319594, 8903320, 9115251 and 16 more]; PRKCD [PMID 1708307, 7935392, 8125934, 8316840, 8319594, 8903320 and 21 more]; PRKCE [PMID 1708307, 7737351, 8125934, 8316840, 8319594, 8486706 and 20 more]; PRKCH [PMID 1708307, 8125934, 8316840, 8319594, 8903320, 9115251 and 14 more]; PRKCQ [PMID 1708307, 3919143, 8125934, 8316840, 8319594, 8903320 and 20 more]; PRRT2 [PMID 1708307, 8125934, 8316840, 8903320, 9115251, 9398617 and 15 more]; RASGRP1 [PMID 1708307, 8125934, 8316840, 8903320, 9115251, 9398617 and 15 more]; RASGRP2 [PMID 1708307, 8125934, 8316840, 8903320, 9115251, 9398617 and 15 more]; RRAS [PMID 1708307, 8125934, 8316840, 8903320, 9115251, 9228027 and 22 more]; TRPC3 [PMID 1708307, 8125934, 8316840, 8903320, 9115251, 9398617 and 14 more].
BLNK changes the state of ARFGAP1 [PMID 1319997, 1708307, 2558572, 3144974, 8125934, 8316840 and 21 more]; CALM1, CALM2, CALM3 [PMID 1319997, 1708307, 2558572, 3144974, 8125934, 8316840 and 23 more]; CHN2 [PMID 1319997, 1708307, 2558572, 3144974, 8125934, 8316840 and 21 more]; HRAS [PMID 1319997, 1379346, 1708307, 2558572, 3144974, 7637786 and 51 more]; KRAS [PMID 1319997, 1708307, 2558572, 3144974, 8125934, 8316840 and 23 more]; NFATC2 [PMID 1319997, 1708307, 2558572, 3144974, 8125934, 8316840 and 21 more]; NRAS [PMID 1319997, 1379346, 1708307, 2558572, 3144974, 8125934 and 31 more]; PRKCA [PMID 1319997, 1374290, 1376928, 1599430, 1705565, 1708307 and 48 more]; PRKCB [PMID 1319997, 1374290, 1376928, 1599430, 1705565, 1708307 and 39 more]; PRKCD [PMID 1319997, 1374290, 1376928, 1599430, 1705565, 1708307 and 38 more]; PRKCE [PMID 1319997, 1374290, 1376928, 1599430, 1705565, 1708307 and 38 more]; PRKCG [PMID 1319997, 1374290, 1376928, 1599430, 1705565, 1708307 and 35 more]; PRKCH [PMID 1319997, 1374290, 1376928, 1599430, 1705565, 1708307 and 32 more]; PRKCQ [PMID 1319997, 1374290, 1376928, 1599430, 1705565, 1708307 and 38 more]; PRRT2 [PMID 1319997, 1708307, 2558572, 3144974, 8125934, 8316840 and 22 more]; RASGRP1 [PMID 1319997, 1374290, 1376928, 1599430, 1705565, 1708307 and 40 more]; RASGRP2 [PMID 1319997, 1374290, 1376928, 1599430, 1705565, 1708307 and 34 more]; RRAS [PMID 1319997, 1708307, 2558572, 3144974, 8125934, 8316840 and 29 more]; TRPC3 [PMID 1319997, 1374290, 1376928, 1599430, 1705565, 1708307 and 36 more].
BTK changes the state of ARFGAP1 [PMID 1319997, 1708307, 2558572, 3144974, 8125934, 8316840 and 21 more]; CALM1, CALM2, CALM3 [PMID 1319997, 1708307, 2558572, 3144974, 8125934, 8316840 and 23 more]; CHN2 [PMID 1319997, 1708307, 2558572, 3144974, 8125934, 8316840 and 21 more]; HRAS [PMID 1319997, 1379346, 1708307, 2558572, 3144974, 7637786 and 51 more]; KRAS [PMID 1319997, 1708307, 2558572, 3144974, 8125934, 8316840 and 23 more]; NFATC2 [PMID 1319997, 1708307, 2558572, 3144974, 8125934, 8316840 and 21 more]; NRAS [PMID 1319997, 1379346, 1708307, 2558572, 3144974, 8125934 and 31 more]; PRKCA [PMID 1319997, 1374290, 1376928, 1599430, 1705565, 1708307 and 54 more]; PRKCB [PMID 1319997, 1374290, 1376928, 1599430, 1705565, 1708307 and 45 more]; PRKCD [PMID 1319997, 1374290, 1376928, 1599430, 1705565, 1708307 and 54 more]; PRKCE [PMID 1319997, 1374290, 1376928, 1599430, 1705565, 1708307 and 45 more]; PRKCG [PMID 1319997, 1374290, 1376928, 1599430, 1705565, 1708307 and 35 more]; PRKCH [PMID 1319997, 1374290, 1376928, 1599430, 1705565, 1708307 and 32 more]; PRKCQ [PMID 1319997, 1374290, 1376928, 1599430, 1705565, 1708307 and 47 more]; PRRT2 [PMID 1319997, 1708307, 2558572, 3144974, 8125934, 8316840 and 22 more]; RASGRP1 [PMID 1319997, 1374290, 1376928, 1599430, 1705565, 1708307 and 48 more]; RASGRP2 [PMID 1319997, 1374290, 1376928, 1599430, 1705565, 1708307 and 42 more]; RRAS [PMID 1319997, 1708307, 2558572, 3144974, 8125934, 8316840 and 29 more]; TRPC3 [PMID 1319997, 1374290, 1376928, 1599430, 1705565, 1708307 and 43 more].
CALM1 changes the state of HRAS [PMID 1371879, 1377053, 1379346, 1569084, 1721591, 1898771 and 162 more].
Each of CALM2, CALM3 changes the state of HRAS [PMID 1379346, 7637786, 7684828, 7828890, 9228027, 9582122 and 23 more].
CBL changes the state of ARFGAP1 [PMID 1708307, 8125934, 8316840, 8903320, 9115251, 9388229 and 14 more]; CALM1, CALM2, CALM3 [PMID 1708307, 8125934, 8316840, 8903320, 9115251, 9398617 and 16 more]; CHN2 [PMID 1708307, 8125934, 8316840, 8903320, 9115251, 9398617 and 14 more]; HRAS [PMID 1379346, 1708307, 7637786, 7684828, 7828890, 8125934 and 44 more]; KRAS [PMID 1708307, 8125934, 8316840, 8903320, 9115251, 9398617 and 16 more]; NFATC2 [PMID 1708307, 8125934, 8316840, 8903320, 9115251, 9398617 and 14 more]; NRAS [PMID 1379346, 1708307, 8125934, 8316840, 8903320, 9115251 and 24 more]; PRKCA [PMID 1334462, 1708307, 2196173, 8125934, 8316840, 8319594 and 26 more]; PRKCB [PMID 1334462, 1708307, 2196173, 8125934, 8316840, 8319594 and 20 more]; PRKCD [PMID 1334462, 1708307, 2196173, 7499357, 7935392, 8125934 and 34 more]; PRKCE [PMID 1334462, 1708307, 2196173, 7737351, 8125934, 8316840 and 25 more]; PRKCG [PMID 1708307, 8125934, 8316840, 8319594, 8903320, 9115251 and 16 more]; PRKCH [PMID 1708307, 8125934, 8316840, 8319594, 8903320, 9115251 and 14 more]; PRKCQ [PMID 1334462, 1708307, 2196173, 3919143, 8125934, 8316840 and 27 more]; PRRT2 [PMID 1708307, 8125934, 8316840, 8903320, 9115251, 9398617 and 15 more]; RASGRP1 [PMID 1334462, 1708307, 2196173, 8125934, 8316840, 8903320 and 21 more]; RASGRP2 [PMID 1334462, 1708307, 2196173, 8125934, 8316840, 8903320 and 21 more]; RRAS [PMID 1708307, 8125934, 8316840, 8903320, 9115251, 9228027 and 22 more]; TRPC3 [PMID 1334462, 1708307, 2196173, 8125934, 8316840, 8903320 and 19 more].
Each of CD247, CD3D, CD3E, CD3G changes the state of CALM1, CALM2, CALM3 [PMID 1883394, 8125934, 9846481, 10677043, 11287959, 11972023 and 13 more]; CAMK2A [PMID 1883394, 8125934, 9846481, 10677043, 10777564, 11287959 and 16 more]; CSNK1A1, NFATC3 [PMID 1883394, 8125934, 9630228, 9846481, 10677043, 11287959 and 11 more]; FKBP1A [PMID 1715244, 1883394, 8125934, 9846481, 10677043, 11287959 and 11 more]; MAPK1, MAPK3 [PMID 1330321, 1883394, 7898932, 7992057, 8125934, 8223433 and 84 more]; NFATC2 [PMID 1883394, 8125934, 9846481, 10677043, 10788511, 11030334 and 14 more]; NOS3 [PMID 1883394, 8125934, 9846481, 10677043, 11287959, 11972023 and 11 more]; PPP3CB [PMID 1883394, 8125934, 9846481, 10677043, 11287959, 11972023 and 11 more]; PRKCA [PMID 1883394, 8125934, 8486706, 8903320, 9296496, 9398617 and 21 more]; PRKCB [PMID 1883394, 8125934, 8903320, 9296496, 9846481, 10327068 and 16 more]; PRKCD [PMID 1883394, 8125934, 9846481, 10677043, 11171046, 11287959 and 12 more]; PRKCG [PMID 1883394, 8125934, 9296496, 9846481, 10677043, 11287959 and 12 more]; PRRT2 [PMID 1883394, 8125934, 9846481, 10677043, 11287959, 11532940 and 11 more]; PTK2B [PMID 1883394, 8125934, 9846481, 10677043, 11287959, 11972023 and 12 more]; PTK2 [PMID 1883394, 8125934, 9846481, 10583594, 10677043, 11287959 and 13 more]; RASGRP2 [PMID 1883394, 8125934, 9846481, 10677043, 10918068, 11287959 and 12 more]; SPHK1 [PMID 1883394, 8125934, 9846481, 10463951, 10677043, 11287959 and 11 more].
Each of CD4, CNGA3, CNGB3, FLNA, HLA-DRA, SH3BP2, TRAC, TRBC1 changes the state of CALM1, CALM2, CALM3 [PMID 1883394, 8125934, 9846481, 10677043, 11287959, 11972023 and 13 more]; CAMK2A [PMID 1883394, 8125934, 9846481, 10677043, 10777564, 11287959 and 16 more]; CSNK1A1, NFATC3 [PMID 1883394, 8125934, 9630228, 9846481, 10677043, 11287959 and 11 more]; FKBP1A [PMID 1715244, 1883394, 8125934, 9846481, 10677043, 11287959 and 11 more]; MAPK1, MAPK3 [PMID 1330321, 1883394, 7898932, 7992057, 8125934, 8223433 and 84 more]; NFATC2 [PMID 1883394, 8125934, 9846481, 10677043, 10788511, 11030334 and 14 more]; NOS3 [PMID 1883394, 8125934, 9846481, 10677043, 11287959, 11972023 and 11 more]; PPP3CB [PMID 1883394, 8125934, 9846481, 10677043, 11287959, 11972023 and 11 more]; PRKCA [PMID 1883394, 8125934, 8486706, 8903320, 9296496, 9398617 and 21 more]; PRKCB [PMID 1883394, 8125934, 8903320, 9296496, 9846481, 10327068 and 16 more]; PRKCD [PMID 1883394, 8125934, 9846481, 10677043, 11171046, 11287959 and 12 more]; PRKCG [PMID 1883394, 8125934, 9296496, 9846481, 10677043, 11287959 and 12 more]; PRRT2 [PMID 1883394, 8125934, 9846481, 10677043, 11287959, 11532940 and 11 more]; PTK2B [PMID 1883394, 8125934, 9846481, 10677043, 11287959, 11972023 and 12 more]; PTK2 [PMID 1883394, 8125934, 9846481, 10583594, 10677043, 11287959 and 11 more]; RASGRP2 [PMID 1883394, 8125934, 9846481, 10677043, 10918068, 11287959 and 12 more]; SPHK1 [PMID 1883394, 8125934, 9846481, 10463951, 10677043, 11287959 and 11 more].
Each of CNGA1, CNGB1 changes the state of CALM1 [PMID 1379636, 1883394, 2422346, 2457685, 2578616, 6122609 and 34 more]; CALM2, CALM3 [PMID 1883394, 8125934, 9846481, 10677043, 11287959, 11972023 and 13 more]; CAMK2A [PMID 1379636, 1883394, 2422346, 2457685, 2578616, 7682292 and 27 more]; CSNK1A1 [PMID 1883394, 8125934, 9630228, 9846481, 10677043, 11287959 and 11 more]; FKBP1A [PMID 1715244, 1883394, 8125934, 9846481, 10677043, 11287959 and 11 more]; MAPK1, MAPK3 [PMID 1330321, 1883394, 7898932, 7992057, 8125934, 8223433 and 84 more]; NFATC2 [PMID 1379636, 1883394, 2422346, 2457685, 2578616, 7682292 and 28 more]; NFATC3 [PMID 1379636, 1883394, 2422346, 2457685, 2578616, 7682292 and 25 more]; NOS3 [PMID 1883394, 8125934, 9846481, 10677043, 11287959, 11972023 and 11 more]; PPP3CB [PMID 1379636, 1883394, 2422346, 2457685, 2578616, 7682292 and 29 more]; PRKCA [PMID 1379636, 1883394, 2422346, 2457685, 2578616, 7682292 and 36 more]; PRKCB [PMID 1379636, 1883394, 2422346, 2457685, 2578616, 7682292 and 30 more]; PRKCD [PMID 1379636, 1883394, 2422346, 2457685, 2578616, 7682292 and 22 more]; PRKCG [PMID 1883394, 8125934, 9296496, 9846481, 10677043, 11287959 and 12 more]; PRRT2 [PMID 1883394, 8125934, 9846481, 10677043, 11287959, 11532940 and 11 more]; PTK2B [PMID 1883394, 8125934, 9846481, 10677043, 11287959, 11972023 and 12 more]; PTK2 [PMID 1883394, 8125934, 9846481, 10583594, 10677043, 11287959 and 11 more]; RASGRP2 [PMID 1379636, 1883394, 2422346, 2457685, 2578616, 7682292 and 27 more]; SPHK1 [PMID 1883394, 8125934, 9846481, 10463951, 10677043, 11287959 and 11 more].
FYN changes the state of ARFGAP1 [PMID 1708307, 8125934, 8316840, 8903320, 9115251, 9388229 and 14 more]; CALM1, CALM2, CALM3 [PMID 1708307, 8125934, 8316840, 8903320, 9115251, 9398617 and 16 more]; CHN2 [PMID 1708307, 8125934, 8316840, 8903320, 9115251, 9398617 and 15 more]; HRAS [PMID 1371879, 1377053, 1379346, 1569084, 1708307, 1721591 and 143 more]; KRAS [PMID 1371879, 1377053, 1569084, 1708307, 1721591, 1898771 and 121 more]; NFATC2 [PMID 1708307, 8125934, 8316840, 8903320, 9115251, 9398617 and 14 more]; NRAS [PMID 1371879, 1377053, 1379346, 1569084, 1708307, 1721591 and 127 more]; PRKCA [PMID 1334462, 1708307, 2196173, 8125934, 8316840, 8319594 and 26 more]; PRKCB [PMID 1334462, 1708307, 2196173, 8125934, 8316840, 8319594 and 20 more]; PRKCD [PMID 1334462, 1708307, 2196173, 7499357, 7935392, 8125934 and 35 more]; PRKCE [PMID 1334462, 1708307, 2196173, 7737351, 8125934, 8316840 and 25 more]; PRKCG [PMID 1708307, 8125934, 8316840, 8319594, 8903320, 9115251 and 16 more]; PRKCH [PMID 1708307, 8125934, 8316840, 8319594, 8903320, 9115251 and 14 more]; PRKCQ [PMID 1334462, 1708307, 2196173, 3919143, 8125934, 8316840 and 27 more]; PRRT2 [PMID 1708307, 8125934, 8316840, 8903320, 9115251, 9398617 and 15 more]; RASGRP1 [PMID 1334462, 1708307, 2196173, 8125934, 8316840, 8903320 and 21 more]; RASGRP2 [PMID 1334462, 1708307, 2196173, 8125934, 8316840, 8903320 and 21 more]; RRAS [PMID 1708307, 7997267, 8125934, 8316840, 8903320, 9032297 and 28 more]; TRPC3 [PMID 1334462, 1708307, 2196173, 8125934, 8316840, 8903320 and 19 more].
Each of GNAI1, GNAI2, GNAI3, GNAO1, GNAZ changes the state of CALM1, CALM2, CALM3 [PMID 1883394, 8125934, 9846481, 10677043, 11287959, 11972023 and 13 more]; CAMK2A [PMID 1883394, 8125934, 9846481, 10677043, 10777564, 11287959 and 16 more]; CSNK1A1, NFATC3 [PMID 1883394, 8125934, 9630228, 9846481, 10677043, 11287959 and 11 more]; FKBP1A [PMID 1715244, 1883394, 8125934, 9846481, 10677043, 11287959 and 11 more]; MAPK1, MAPK3 [PMID 1330321, 1883394, 7898932, 7992057, 8125934, 8223433 and 84 more]; NFATC2 [PMID 1883394, 8125934, 9846481, 10677043, 10788511, 11030334 and 14 more]; NOS3 [PMID 1883394, 8125934, 9846481, 10376603, 10677043, 11029403 and 18 more]; PPP3CB [PMID 1883394, 8125934, 9846481, 10677043, 11287959, 11972023 and 11 more]; PRKCA [PMID 1883394, 8125934, 8486706, 8903320, 9296496, 9398617 and 21 more]; PRKCB [PMID 1883394, 8125934, 8903320, 9296496, 9846481, 10327068 and 16 more]; PRKCD [PMID 1883394, 8125934, 9846481, 10677043, 11171046, 11287959 and 12 more]; PRKCG [PMID 1883394, 8125934, 9296496, 9846481, 10677043, 11287959 and 12 more]; PRRT2 [PMID 1883394, 8125934, 9846481, 10677043, 11287959, 11532940 and 11 more]; PTK2B [PMID 1883394, 8125934, 9846481, 10677043, 11287959, 11972023 and 12 more]; PTK2 [PMID 1883394, 8125934, 9846481, 10583594, 10677043, 10753828 and 15 more]; RASGRP2 [PMID 1883394, 8125934, 9846481, 10677043, 10918068, 11287959 and 12 more]; SPHK1 [PMID 1883394, 8125934, 9846481, 10463951, 10677043, 11287959 and 11 more].
Each of GNB1, GNG2 changes the state of CDC42 [PMID 12554777, 15618472, 15872091, 17056591]; RAC1 [PMID 1374684, 1381348, 1652056, 2466336, 2833705, 7543144 and 198 more].
GRAP2 changes the state of ARFGAP1 [PMID 1708307, 8125934, 8316840, 8903320, 9115251, 9388229 and 14 more]; CALM1, CALM2, CALM3 [PMID 1708307, 8125934, 8316840, 8903320, 9115251, 9398617 and 16 more]; CHN2 [PMID 1708307, 8125934, 8316840, 8903320, 9115251, 9398617 and 14 more]; HRAS [PMID 1379346, 1549362, 1652056, 1708307, 2116237, 2121370 and 106 more]; KRAS [PMID 1708307, 8125934, 8316840, 8903320, 9115251, 9398617 and 16 more]; NFATC2 [PMID 1708307, 8125934, 8316840, 8903320, 9115251, 9398617 and 14 more]; NRAS [PMID 1379346, 1708307, 8125934, 8316840, 8903320, 9115251 and 24 more]; PRKCA [PMID 1334462, 1708307, 2196173, 7612269, 8034732, 8125934 and 31 more]; PRKCB [PMID 1334462, 1708307, 2196173, 7612269, 8034732, 8125934 and 25 more]; PRKCD [PMID 1334462, 1708307, 2196173, 7499357, 7612269, 7935392 and 39 more]; PRKCE [PMID 1334462, 1708307, 2196173, 7612269, 7737351, 8034732 and 30 more]; PRKCG [PMID 1708307, 8125934, 8316840, 8319594, 8903320, 9115251 and 16 more]; PRKCH [PMID 1708307, 8125934, 8316840, 8319594, 8903320, 9115251 and 14 more]; PRKCQ [PMID 1334462, 1708307, 2196173, 3919143, 7612269, 8034732 and 32 more]; PRRT2 [PMID 1708307, 8125934, 8316840, 8903320, 9115251, 9398617 and 15 more]; RASGRP1 [PMID 1334462, 1708307, 2196173, 7612269, 8034732, 8125934 and 26 more]; RASGRP2 [PMID 1334462, 1708307, 2196173, 7612269, 8034732, 8125934 and 26 more]; RRAS [PMID 1708307, 8125934, 8316840, 8903320, 9115251, 9228027 and 22 more]; TRPC3 [PMID 1334462, 1708307, 2196173, 7612269, 8034732, 8125934 and 24 more].
HCK changes the state of ARFGAP1 [PMID 1708307, 8125934, 8316840, 8903320, 9115251, 9388229 and 14 more]; CALM1, CALM2, CALM3 [PMID 1708307, 8125934, 8316840, 8903320, 9115251, 9398617 and 16 more]; CHN2 [PMID 1708307, 8125934, 8316840, 8903320, 9115251, 9398617 and 14 more]; HRAS [PMID 1379346, 1708307, 7637786, 7684828, 7828890, 8125934 and 44 more]; KRAS [PMID 1708307, 8125934, 8316840, 8903320, 9115251, 9398617 and 22 more]; NFATC2 [PMID 1708307, 8125934, 8316840, 8903320, 9115251, 9398617 and 14 more]; NRAS [PMID 1379346, 1708307, 8125934, 8316840, 8903320, 9115251 and 24 more]; PRKCA [PMID 1334462, 1708307, 2196173, 8125934, 8316840, 8319594 and 26 more]; PRKCB [PMID 1334462, 1708307, 2196173, 8125934, 8316840, 8319594 and 20 more]; PRKCD [PMID 1334462, 1708307, 2196173, 7499357, 7935392, 8125934 and 35 more]; PRKCE [PMID 1334462, 1708307, 2196173, 7737351, 8125934, 8316840 and 25 more]; PRKCG [PMID 1708307, 8125934, 8316840, 8319594, 8903320, 9115251 and 16 more]; PRKCH [PMID 1708307, 8125934, 8316840, 8319594, 8903320, 9115251 and 14 more]; PRKCQ [PMID 1334462, 1708307, 2196173, 3919143, 8125934, 8316840 and 27 more]; PRRT2 [PMID 1708307, 8125934, 8316840, 8903320, 9115251, 9398617 and 15 more]; RASGRP1 [PMID 1334462, 1708307, 2196173, 8125934, 8316840, 8903320 and 21 more]; RASGRP2 [PMID 1334462, 1708307, 2196173, 8125934, 8316840, 8903320 and 21 more]; RRAS [PMID 1708307, 8125934, 8316840, 8903320, 9115251, 9228027 and 22 more]; TRPC3 [PMID 1334462, 1708307, 2196173, 8125934, 8316840, 8903320 and 19 more].
HLA-DRB1 changes the state of CALM1, CALM2, CALM3 [PMID 1883394, 8125934, 9846481, 10677043, 11287959, 11972023 and 13 more]; CAMK2A [PMID 1883394, 8125934, 9846481, 10677043, 10777564, 11287959 and 16 more]; CSNK1A1, NFATC3 [PMID 1883394, 8125934, 9630228, 9846481, 10677043, 11287959 and 11 more]; FKBP1A [PMID 1715244, 1883394, 8125934, 9846481, 10677043, 11287959 and 11 more]; MAPK1, MAPK3 [PMID 1330321, 1883394, 7898932, 7992057, 8125934, 8223433 and 84 more]; NFATC2 [PMID 1883394, 8125934, 9846481, 10677043, 10788511, 11030334 and 14 more]; NOS3 [PMID 1883394, 8125934, 9846481, 10677043, 11287959, 11972023 and 11 more]; PPP3CB [PMID 1883394, 8125934, 9846481, 10677043, 11287959, 11972023 and 11 more]; PRKCA [PMID 1883394, 8125934, 8486706, 8903320, 9296496, 9398617 and 21 more]; PRKCB [PMID 1883394, 8125934, 8903320, 9296496, 9846481, 10327068 and 16 more]; PRKCD [PMID 1883394, 8125934, 9846481, 10677043, 11171046, 11287959 and 12 more]; PRKCG [PMID 1883394, 8125934, 9296496, 9846481, 10677043, 11287959 and 12 more]; PRRT2 [PMID 1883394, 8125934, 9846481, 10677043, 11287959, 11532940 and 11 more]; PTK2B [PMID 1883394, 8125934, 9846481, 10677043, 11287959, 11972023 and 12 more]; PTK2 [PMID 1883394, 8125934, 9388267, 9706149, 9755104, 9846481 and 22 more]; RASGRP2 [PMID 1883394, 8125934, 9846481, 10677043, 10918068, 11287959 and 12 more]; SPHK1 [PMID 1883394, 8125934, 9846481, 10463951, 10677043, 11287959 and 11 more].
HRAS changes the state of RAF1 [PMID 1386920, 1639773, 1708096, 1990291, 1996324, 7758431 and 49 more].
IFNG changes the state of CALM1 [PMID 1883394, 8125934, 9846481, 10677043, 11287959, 11972023 and 17 more]; CALM2, CALM3 [PMID 1883394, 8125934, 9846481, 10677043, 11287959, 11972023 and 13 more]; CAMK2A [PMID 1883394, 8125934, 9846481, 10677043, 10777564, 11287959 and 16 more]; CSNK1A1, NFATC3 [PMID 1883394, 8125934, 9630228, 9846481, 10677043, 11287959 and 11 more]; FKBP1A [PMID 1715244, 1883394, 8125934, 9846481, 10677043, 11287959 and 11 more]; MAPK1, MAPK3 [PMID 1330321, 1883394, 7898932, 7992057, 8125934, 8223433 and 86 more]; NFATC2 [PMID 1883394, 8125934, 9846481, 10677043, 10788511, 11030334 and 14 more]; NOS3 [PMID 1883394, 8125934, 9846481, 10677043, 11287959, 11972023 and 13 more]; PPP3CB [PMID 1883394, 8125934, 9846481, 10677043, 11287959, 11972023 and 11 more]; PRKCA [PMID 1883394, 8125934, 8486706, 8903320, 9296496, 9398617 and 21 more]; PRKCB [PMID 1883394, 8125934, 8903320, 9296496, 9846481, 10327068 and 16 more]; PRKCD [PMID 1883394, 8125934, 9846481, 10677043, 11171046, 11287959 and 12 more]; PRKCG [PMID 1883394, 8125934, 9296496, 9846481, 10677043, 11287959 and 12 more]; PRRT2 [PMID 1883394, 8125934, 9846481, 10677043, 11287959, 11532940 and 11 more]; PTK2B [PMID 1883394, 8125934, 9846481, 10677043, 11287959, 11972023 and 12 more]; PTK2 [PMID 1883394, 8125934, 9388267, 9706149, 9755104, 9846481 and 131 more]; RASGRP2 [PMID 1883394, 8125934, 9846481, 10677043, 10918068, 11287959 and 12 more]; SPHK1 [PMID 1883394, 8125934, 9846481, 10463951, 10677043, 11287959 and 11 more].

Genes (103): AKT1, AR, ARFGAP1, BLK, BLNK, BTK, CALM1, CALM2, CALM3, CAMK2A, CBL, CD247, CD3D, CD3E, CD3G, CD4, CDC42, CHN2, CNGA1, CNGA3, CNGB1, CNGB3, CREB1, CSNK1A1, FGR, FKBP1A, FLNA, FOS, FYN, GNAI1, GNAI2, GNAI3, GNAO1, GNAZ, GNB1, GNG2, GNRH1, GRAP2, HCK, HLA-DRA, HLA-DRB1, HRAS, IFNG, IFNGR1, ITK, JAK1, JAK2, KIRREL1, KRAS, LAT, LCK, LCP2, LYN, MAP2K1, MAP2K2, MAPK1, MAPK3, NFATC2, NFATC3, NOS3, NPHS1, NPHS2, NRAS, ORAI1, PDGFB, PDGFRB, PELP1, PIK3CA, PIK3R1, PLCB1, PLCB2, PLCB3, PLCG1, PLCG2, PPP3CB, PRKCA, PRKCB, PRKCD, PRKCE, PRKCG, PRKCH, PRKCQ, PRRT2, PTK2, PTK2B, RAC1, RAF1, RASGRP1, RASGRP2, RRAS, SH3BP2, SHBG, SPHK1, SRC, SYK, TRAC, TRBC1, TRPC3, TRPC6, TRPV6, VAV1, YES1, ZAP70
Small molecules (6): 17beta-hydroxy-5alpha-androstan-3-one; 1D-myo-inositol 1,4,5-trisphosphate; Ca ++; GTP; sphingosine 1-phosphate; testosterone